Heparan sulfate biosynthesis: steps and enzymes across species

Class: [Isoform 1]: Glycan metabolism. Curated in 1 organisms.

Members:
- Bifunctional heparan sulfate N-deacetylase/N-sulfotransferase 1 (EC 3.5.1.-, 2.8.2.8), 1 protein: N-acetyl-alpha-D-glucosaminyl-[heparan sulfate](n) + H2O = alpha-D-glucosaminyl-[heparan sulfate](n) + acetate; alpha-D-glucosaminyl-[heparan sulfate](n) + 3'-phosphoadenylyl sulfate = N-sulfo-alpha-D-glucosaminyl-[heparan sulfate](n) + adenosine 3',5'-bisphosphate + 2 H(+)
